# NELF complex

Organism: Homo sapiens
Source: CORUM
Cell line: HeLa cells
Purification: anti tag coimmunoprecipitation
Reference: PMID 12612062

The NELF complex negatively regulates elongation of transcription by RNA polymerase II (PMID: 27256882).

Subunits (4):
- NELFA (negative elongation factor complex member A): Negative elongation factor A
- NELFB (negative elongation factor complex member B): Negative elongation factor B
- NELFCD (negative elongation factor complex member C/D): Negative elongation factor C/D
- NELFE (negative elongation factor complex member E): Negative elongation factor E

Synonyms: Negative elongation factor complex
Functions: RNA binding; nucleus; DNA-templated transcription elongation; NELF complex; negative regulation of DNA-templated transcription; regulation of DNA-binding transcription factor activity
